Disease: Spastic quadriplegic cerebral palsy
KEGG disease H01097
Category: Nervous system disease

Spastic quadriplegic cerebral palsy (CPSQ) is a heterogeneous group of neurodevelopmental brain disorders resulting in motor and posture impairments often associated with cognitive, sensorial, and behavioural disturbances. It is thought that a half of idiopathic cerebral palsy cases are caused by genetic factors.

## Genes
- (CPSQ1) HPDL (4-hydroxyphenylpyruvate dioxygenase like)
- (CPSQ2) KANK1 (KN motif and ankyrin repeat domains 1)
- (CPSQ3) ADD3 (adducin 3)

## Networks
- Cytoskeleton in neurons (nt06541)

## Drugs
- Dantrolene sodium

## Classification
- Human diseases in ICD-11 classification > 08 Diseases of the nervous system > Cerebral palsy > 8D20  Spastic cerebral palsy
- Pathway-based classification of diseases > Cellular processes > nt06541  Cytoskeleton in neurons

## Cross-references
- ICD-11: 8D20.10
- MeSH: D002547
- OMIM: 619026 612900 617008

## References
- Husain RA et al. Bi-allelic HPDL Variants Cause a Neurodegenerative Disease Ranging from Neonatal Encephalopathy to Adolescent-Onset Spastic Paraplegia. Am J Hum Genet 107:364-373 (2020) PMID:32707086 [HPDL]
- Lerer I et al. Deletion of the ANKRD15 gene at 9p24.3 causes parent-of-origin-dependent inheritance of familial cerebral palsy. Hum Mol Genet 14:3911-20 (2005) PMID:16301218 [KANK1]
- Kruer MC et al. Mutations in gamma adducin are associated with inherited cerebral palsy. Ann Neurol 74:805-14 (2013) PMID:23836506 [ADD3]
